# Putative RNA polymerase II subunit A C-terminal domain phosphatase SSU72-like protein 1 (UniProt A6NK39, HMDBP08954); also called CTD phosphatase SSU72-like protein 1

Organism: Homo sapiens
Type: enzyme
Location: Nucleus; Cytoplasm
General function: Involved in phosphoprotein phosphatase activity
Specific function: May be involved in the C-terminal domain of RNA polymerase II dephosphorylation, RNA processing and termination (By similarity).
Domains: Ssu72 (PF04722)

## Reactions
A phosphoprotein + Water = a protein + Phosphate (experimental data)

## Associated metabolites
Phosphate; Water

## Gene Ontology
Biological process: mRNA processing
Cellular component: cytoplasm; nucleus
Component: intracellular membrane-bounded organelle; nucleus; membrane-bounded organelle; organelle
Function: phosphoric ester hydrolase activity; phosphatase activity; phosphoprotein phosphatase activity; hydrolase activity, acting on ester bonds; hydrolase activity; catalytic activity
Molecular function: phosphoprotein phosphatase activity
Process: rna processing; metabolic process; macromolecule metabolic process; cellular macromolecule metabolic process; rna metabolic process; mrna processing

## References
PMID 16554811